EC 2.1.1.4: acetylserotonin O-methyltransferase (BRENDA) (part 2 of 2)
Reaction: S-adenosyl-L-methionine + N-acetylserotonin = S-adenosyl-L-homocysteine + Melatonin

Localisation:
- cytoplasm; Oryza sativa, Arabidopsis thaliana [Byeon 2015a, Park 2013, Byeon 2014a, Byeon 2014b, Byeon 2015b]
- cytosol; Gallus gallus, Rattus norvegicus, Bos taurus, Ovis aries [Sugden 1987b]

Source tissue:
- not: liver, kidney, heart, lung, adrenal gland, pancreas, salivary gland, skin; Gallus gallus, Rattus norvegicus, Frog [Suzuki 1978]
- temperature- and light-dependent enzyme activity and melatonin biosynthesis in rice plants, overview. The enzyme activity is increased at higher Temperature of 55°C and at darkness; Oryza sativa [Byeon 2014a]
- ARPE-19 cell; Homo sapiens [Zmijewski 2009]
- brain (low activity); Frog [Suzuki 1978]
- brain (not); Bos taurus, Felis catus, Macaca mulatta [Axelrod 1961]
- diencephalon (dorsal portion); Oncorhynchus tshawytscha [Birks 1981]
- egg (fertile egg yolk); Coturnix japonica [Olszanska 2007]
- embryo; Gallus gallus [Bernard 2008]
- embryo (no activity in early embryos); Coturnix japonica [Olszanska 2007]
- gonad; Carassius auratus [Velarde 2010]
- heart; Rattus norvegicus [Sanchez-Hidalgo 2009]
- hindgut; Carassius auratus [Velarde 2010]
- kidney; Rattus norvegicus [Sanchez-Hidalgo 2009]
- leaf; Oryza sativa, Arabidopsis thaliana, Oryza sativa Japonica Group [Byeon 2015a, Byeon 2014a, Byeon 2014b, Byeon 2015b, Lee 2018]
- liver; Carassius auratus [Velarde 2010]
- liver (highest activity in liver); Rattus norvegicus [Sanchez-Hidalgo 2009]
- ovarian follicle (postovulatory, no activity in preovulatory ovarian follicle); Coturnix japonica [Olszanska 2007]
- ovary; Rattus norvegicus [Itoh 1997]
- peripheral blood mononuclear cell (CD19+ cell, CD14-CD4+ cell, CD56-CD8+ cell, CD56+ cell); Homo sapiens [Pozo 2004]
- pineal gland; Bos taurus, Felis catus, Macaca mulatta, Rattus norvegicus, Gallus gallus, Ovis aries, Diceros bicornis, Oncorhynchus tshawytscha, Ovibos moschatus, Oncorhynchus mykiss, Homo sapiens, Coturnix japonica, Carassius auratus, Mus musculus [Axelrod 1961, Kuwano 1984, Sugden 1987a, Sugden 1987b, Morton 1990, Sugden 1986, Nakane 1983, Birks 1981, Nir 1976, Karahasanoglu 1972, Tedesco 1994, Benyassi 2001, Bernard 1995, Ishio 1999, Lewy 2003, Olszanska 2007, Velarde 2010, Azam 2013, BRENDA reference 756897]
- pineal gland (not surrounding areas); Gallus gallus, Rattus norvegicus, Frog [Suzuki 1978]
- pineal gland (pineal parenchymal cell tumor); Homo sapiens [Fukuda 2010]
- retina; Gallus gallus, Rattus norvegicus, Frog, Ovis aries, Oncorhynchus tshawytscha, Carassius auratus, Homo sapiens, Mus musculus [Suzuki 1978, Sugden 1987b, Birks 1981, Velarde 2010, Azam 2013, BRENDA reference 756897]
- retina (embryonic retina); Gallus gallus [Bernard 2008]
- retina (very low levels); Homo sapiens [Bernard 1995]
- retinal pigment epithelium; Homo sapiens [Zmijewski 2009]
- seedling; Oryza sativa [Park 2013, Byeon 2014a]
- shoot; Oryza sativa [Park 2013]
- spleen (lowest activity in spleen); Rattus norvegicus [Sanchez-Hidalgo 2009]
- stomach (mucosa from the ulcer margin); Rattus norvegicus [Konturek 2008]
- submandibular gland; Homo sapiens, Rattus norvegicus [Shimozuma 2011]
- testis (the testes of control animals express the Tph1, Aanat, and Asmt and Per2 genes with 24-h rhythms in mRNA, reaching the maximal values during the dark phase. Pinealectomy abolishes and melatonin treatment restores the 24-h rhythmicity); Rattus norvegicus [Coelho 2019]
- thymus; Rattus norvegicus [Sanchez-Hidalgo 2009]

Variants:
- construction of an Arabidopsis thaliana comt knockout mutant (SALK_002373) with T-DNA inserted at the third exon. The comt mutant shows no detectable COMT transcript and exhibits a 20fold less COMT activity relative over the wild type, the phenotypes such as growth and fertility are indistinguishable from the wild-type plants; Arabidopsis thaliana [Byeon 2014b]
- ectopic overexpression of the enzyme in rice results in increased ASMT enzyme activity and melatonin production; Arabidopsis thaliana [Byeon 2015b]

Subunits:
- x * 38000, SDS-PAGE; Rattus norvegicus, Bos taurus [Sugden 1986, Kuwano 1978]
- x * 42000, SDS-PAGE; Homo sapiens [Bernard 1995]
- dimer (2 * 39000, SDS-PAGE); Gallus gallus, Bos taurus [Nakane 1983]
- polymer x * 21800; Bos taurus [Karahasanoglu 1972]

Molecular weight:
- 21800 x * 21800; Bos taurus [Karahasanoglu 1972]
- 38000 Da (x * 38000, SDS-PAGE); Rattus norvegicus, Bos taurus [Sugden 1986, Kuwano 1978]
- 39000 Da (2 * 39000, SDS-PAGE); Gallus gallus, Bos taurus [Nakane 1983]
- 42000 Da (x * 42000, SDS-PAGE); Homo sapiens [Bernard 1995]
- 76000-78000 Da; Bos taurus [Sugden 1987b]

pH optimum:
- 7.5-8.3; Bos taurus [Axelrod 1961]
- 7.6; Oncorhynchus tshawytscha [Birks 1981]
- 7.8 (O-methylation of N-acetylserotonin); Arabidopsis thaliana [Byeon 2015b]
- 7.8 (assay at); Oryza sativa [Byeon 2015a]
- 7.8 (both recombinant N- and C-terminal fusions of enzyme AtCOMT exhibit the highest enzyme activities at pH 7.8); Arabidopsis thaliana [Byeon 2014b]
- 7.9 (assay at); Coturnix japonica [Olszanska 2007]
- 7.9-8.4; Bos taurus [Kuwano 1978]
- 8.2; Diceros bicornis, Ovibos moschatus [Morton 1990, Tedesco 1994]
- 8.8 (O-methylation of serotonin); Arabidopsis thaliana [Byeon 2015b]

pH range:
- 6.5-8.8 (both recombinant N- and C-terminal fusions of the enzyme, no activity at pH 5.4); Arabidopsis thaliana [Byeon 2014b]
- 7.8-8.4; Diceros bicornis [Morton 1990]

Temperature optimum:
- 37 °C; Arabidopsis thaliana [Byeon 2015b]
- 37 °C (assay at); Gallus gallus, Rattus norvegicus, Frog, Coturnix japonica, Oryza sativa [Suzuki 1978, Olszanska 2007, Byeon 2015a]
- 37 °C (both recombinant N- and C-terminal fusions of enzyme AtCOMT exhibit the highest enzyme activities at pH 37°C); Arabidopsis thaliana [Byeon 2014b]
- 45 °C (recombinant enzyme); Oryza sativa [Byeon 2014a]
- 55 °C; Oryza sativa [Park 2013]

Temperature range:
- enzyme-associated melatonin levels increase as temperature increases, without effect on enzyme-encoding gene transcript levels. The melatonin levels in rice plants a 45°C and 55°C are 26% and 54% higher than that at 25°C, showing a peak level at 55°C; Oryza sativa [Byeon 2014a]

Storage:
- 4°C, 96 h, inactivated; Rattus norvegicus [Sugden 1987b]
- 4°C, 96 h, pineal enzyme stable; Bos taurus, Ovis aries [Sugden 1987b]
- frozen, stable for several weeks; Bos taurus [Axelrod 1961]

Crystal structure:
- enzyme crystal structure, PDB ID 4A6E, analysis and structure modeling; Homo sapiens [Wang 2015]

Cloning:
- expressed in HEK-293 cells; Gallus gallus [Bernard 2008]
- expression analysis in eggs; Coturnix japonica [Olszanska 2007]
- FreeStyle 293 expression system used for cellular expression, His-tagged protein synthesized in the Rapid translation system RTS500; Homo sapiens [Fukuda 2010]
- gene cloning, DNA and amino acid sequence determination and analysis, the At4g35160 gene exhibits the highest sequence identity (31%) to the rice ASMT gene, followed by the At1g76790 gene with 29% sequence identity, phylogenetic analysis. The recombinant proteins are recombinantly expressed from the two Arabidopsis genes. The At4g35160 recombinant protein exhibits ASMT enzyme activity, but the At1g76790 recombinant protein does not. Recombinant expression of N-terminally His6-tagged enzyme in Escherichia coli strain BL21(DE3); Arabidopsis thaliana [Byeon 2015b]
- gene comt, recombinant expression in Escherichia coli strain BL21(DE3), the N-terminal His-tagged AtCOMT is more highly expressed in soluble form than the C-terminal His-tagged AtCOMT; Arabidopsis thaliana [Byeon 2014b]
- gene OsASMT, DNA and amino acid sequence determination and analysis, recombinant expression of GST-tagged and of nontagged enzyme in Escherichia coli strain BL21(DE3), expression of N- or C-terminally His-tagged enzyme is not successful; Oryza sativa [Park 2013]
- gene OsCOMT, recombinant His6-tagged enzyme expression in Escherichia coli strain BL21(DE3), generation of transgenic Nicotiana benthamiana plants and Oryza sativa plants expressing the enzyme using the Agrobacterium tumefaciens strains GV2260 and LBA4404 transfection method; Oryza sativa [Byeon 2015a]
- gene sequenced; Carassius auratus [Velarde 2010]

Purification:
- immobilized metal ion affinity chromatography (Ni2+); Homo sapiens [Fukuda 2010]
- recombinant His6-tagged enzyme from Escherichia coli strain BL21(DE3) by nickel affinity chromatography; Oryza sativa [Byeon 2015a]
- recombinant N-terminally His6-tagged enzyme from Escherichia coli strain BL21(DE3) by nickel affinity chromatography; Arabidopsis thaliana [Byeon 2015b]
- reombinant N-and C-terminally His-tagged enzyme from Escherichia coli strain BL21(DE3) by nickel affinity chromatograpy; Arabidopsis thaliana [Byeon 2014b]

Application:
- analysis (the standard radio-chemical assay is successful for pineal HIOMT only, whereas specific homogenization buffers and HPLC are required to detect retinal activity); Mus musculus [BRENDA reference 756897]
- synthesis (recombinant Escherichia coli expressing sheep serotonin N-acetyltransferase with rice caffeic acid O-methyltransferase produces 1.46 mg/L of melatonin in a culture medium, in response to 1 mM serotonin); Oryza sativa Japonica Group [Byeon 2016a]

Names used:
- ASMT; Oryza sativa, Homo sapiens, Arabidopsis thaliana, Mus musculus [Byeon 2015a, Azam 2013, Byeon 2014a, Byeon 2014b, Byeon 2015b, Wang 2015, BRENDA reference 756897, Byeon 2016b]
- ASMT1; Oryza sativa, Oryza sativa Japonica Group [Byeon 2014a, Zhao 2021]
- At5g54160; Arabidopsis thaliana [Zhao 2021]
- COMT; Oryza sativa Japonica Group [Byeon 2016a]
- HIOMT; Rattus norvegicus, Homo sapiens, Coturnix japonica, Gallus gallus, Mus musculus [Lewy 2003, Pozo 2004, Olszanska 2007, Sanchez-Hidalgo 2009, Bernard 2008, Konturek 2008, Zmijewski 2009, Wang 2015, BRENDA reference 756897]
- hydroxindole-O-methyltransferase; Homo sapiens [Pozo 2004]
- hydroxyindole O-methyltransferase; Homo sapiens [Wang 2015]
- hydroxyindole-O-methyltransferase; Coturnix japonica, Rattus norvegicus, Gallus gallus, Homo sapiens, Mus musculus [Olszanska 2007, Sanchez-Hidalgo 2009, Bernard 2008, Konturek 2008, Zmijewski 2009, Shimozuma 2011, Fukuda 2010, Azam 2013, BRENDA reference 756897]
- hydroxyindole-O-methyltransferase (isoenzyme 2); Carassius auratus [Velarde 2010]
- N-acetylserotonin methyltransferase; Oryza sativa, Arabidopsis thaliana, Homo sapiens, Oryza sativa Japonica Group [Byeon 2015a, Park 2013, Byeon 2014a, Byeon 2014b, Wang 2015, Zhao 2021]
- N-acetylserotonin methyltransferase1; Oryza sativa [Byeon 2014a]
- N-acetylserotonin O-methyltransferase; Homo sapiens, Arabidopsis thaliana [Azam 2013, Byeon 2015b]

References:
[Axelrod 1961] Axelrod, J.; Weissbach, H. Purification and properties of hydroxyindole-O-methyl transferase (1961), J. Biol. Chem., 236, 211-213.
[Suzuki 1978] Suzuki, O.; Yagi, K. A nonisotopic assay for acetylserotonin methyltransferase (1978), Anal. Biochem., 88, 580-586.
[Kuwano 1984] Kuwano, R.; Takahashi, Y. Binding of S-adenosylhomocysteine to hydroxyindole O-methyltransferase (1984), Biochim. Biophys. Acta, 787, 1-7.
[Sugden 1987a] Sugden, D.; Klein, D.C. Inactivation of rat pineal hydroxyindole-O-methyltransferase by disulfide-containing compounds (1987), J. Biol. Chem., 262, 6489-6493.
[Sugden 1987b] Sugden, D.; Cena, V.; Klein, D.C. Hydroxyindole O-methyltransferase (1987), Methods Enzymol., 142, 590-596.
[Morton 1990] Morton, D.J.; Kock, N. Some properties of pineal gland hydroxyindole-O-methyltransferase from black rhinoceros (Diceros bicornis) (1990), J. Pineal Res., 8, 35-40.
[Sugden 1986] Sugden, D.; Voisin, P.; Klein, D.C. Purification of rat pineal hydroxyindole-O-methyltransferase using S-adenosyl-L-homocysteine agarose chromatography (1986), J. Pineal Res., 3, 389-395.
[Nakane 1983] Nakane, M.; Yokoyama, E.; Deguchi, T. Species heterogeneity of pineal hydroxyindole-O-methyltransferase (1983), J. Neurochem., 40, 790-796.
[Birks 1981] Birks, E.K.; Ewing, R.D. Characterization of hydroxyindole-O-methyltransferase (HIOMT) from the pineal gland of chinook salmon (Oncorhynchus tshawytscha) (1981), Gen. Comp. Endocrinol., 43, 269-276.
[Kuwano 1978] Kuwano, R.; Yoshida, Y.; Takahshim, Y. Purification of bovine pineal hydroxyindole O-methyltransferase by immunoadsorption chromatography (1978), J. Neurochem., 31, 815-824.
[Nir 1976] Nir, I.; Hirschmann, N.; Sulman, F.G. Inhibition of pineal hydroxyindole-O-methyl transferase by pyridoxal-5-phosphate (1976), Biochem. Pharmacol., 25, 581-583.
[Karahasanoglu 1972] Karahasanoglu, A.M.; Ozand, P.T. The purification and properties of bovine pineal S-adenosylmethionine: N-acetylserotonin O-methyl transferase (1972), J. Neurochem., 19, 411-430.
[Tedesco 1994] Tedesco, S.C.; Moron, D.J.; Reiter, R.J. Hydroxyindole-O-methyltransferase activity in the pineal gland of the muskox (Ovibos moschatus) (1994), J. Pineal Res., 16, 121-126.
[Benyassi 2001] Benyassi, A.; Schwartz, C.; Ducouret, B.; Falcon, J. Glucocorticoid receptors and serotonin N-acetyltransferase activity in the fish pineal organ (2001), NeuroReport, 12, 889-892.
[Bernard 1995] Bernard, M.; Donohue, S.J.; Klein, D.C. Human hydroxyindole-O-methyltransferase in pineal gland, retina and Y79 retinoblastoma cells (1995), Brain Res., 696, 37-48.
[Itoh 1997] Itoh, M.T.; Ishizuka, B.; Kudo, Y.; Fusama, S.; Amemiya, A.; Sumi, Y. Detection of melatonin and serotonin N-acetyltransferase and hydroxyindole-O-methyltransferase activities in rat ovary (1997), Mol. Cell. Endocrinol., 136, 7-13.
[Ishio 1999] Ishio, S.; Yamada, H.; Craft, C.M.; Moriyama, Y. Hydroxyindole-O-methyltransferase is another target for L-glutamate-evoked inhibition of melatonin synthesis in rat pinealocytes (1999), Brain Res., 850, 73-78.
[Lewy 2003] Lewy, H.; Massot, O.; Touitou, Y. Magnetic field (50 Hz) increases N-acetyltransferase, hydroxy-indole-O-methyltransferase activity and melatonin release through an indirect pathway (2003), Int. J. Radiat. Biol., 79, 431-435.
[Pozo 2004] Pozo, D.; Garcia-Maurino, S.; Guerrero, J.M.; Calvo, J.R. mRNA expression of nuclear receptor RZR/RORalpha, melatonin membrane receptor MT, and hydroxindole-O-methyltransferase in different populations of human immune cells (2004), J. Pineal Res., 37, 48-54.
[Olszanska 2007] Olszanska, B.; Majewski, P.; Lewczuk, B.; Stepinska, U. Melatonin and its synthesizing enzymes (arylalkylamine N-acetyltransferase-like and hydroxyindole-O-methyltransferase) in avian eggs and early embryos (2007), J. Pineal Res., 43, 310-318.
[Sanchez-Hidalgo 2009] Sanchez-Hidalgo, M.; de la Lastra, C.A.; Carrascosa-Salmoral, M.P.; Naranjo, M.C.; Gomez-Corvera, A.; Caballero, B.; Guerrero, J.M. Age-related changes in melatonin synthesis in rat extrapineal tissues (2009), Exp. Gerontol., 44, 328-334.
[Bernard 2008] Bernard, M.; Voisin, P. Photoreceptor-specific expression, light-dependent localization, and transcriptional targets of the zinc-finger protein Yin Yang 1 in the chicken retina (2008), J. Neurochem., 105, 595-604.
[Konturek 2008] Konturek, P.C.; Konturek, S.J.; Burnat, G.; Brzozowski, T.; Brzozowska, I.; Reiter, R.J. Dynamic physiological and molecular changes in gastric ulcer healing achieved by melatonin and its precursor L-tryptophan in rats (2008), J. Pineal Res., 45, 180-190.
[Zmijewski 2009] Zmijewski, M.A.; Sweatman, T.W.; Slominski, A.T. The melatonin-producing system is fully functional in retinal pigment epithelium (ARPE-19) (2009), Mol. Cell. Endocrinol., 307, 211-216.
[Velarde 2010] Velarde, E.; Cerda-Reverter, J.M.; Alonso-Gomez, A.L.; Sanchez, E.; Isorna, E.; Delgado, M.J. Melatonin-synthesizing enzymes in pineal, retina, liver, and gut of the goldfish (Carassius): mRNA expression pattern and regulation of daily rhythms by lighting conditions (2010), Chronobiol. Int., 27, 1178-1201.
[Shimozuma 2011] Shimozuma, M.; Tokuyama, R.; Tatehara, S.; Umeki, H.; Ide, S.; Mishima, K.; Saito, I.; Satomura, K. Expression and cellular localizaion of melatonin-synthesizing enzymes in rat and human salivary glands (2011), Histochem. Cell Biol., 135, 389-396.
[Fukuda 2010] Fukuda, T.; Akiyama, N.; Ikegami, M.; Takahashi, H.; Sasaki, A.; Oka, H.; Komori, T.; Tanaka, Y.; Nakazato, Y.; Akimoto, J.; Tanaka, M.; Okada, Y.; Saito, S. Expression of hydroxyindole-O-methyltransferase enzyme in the human central nervous system and in pineal parenchymal cell tumors (2010), J. Neuropathol. Exp. Neurol., 69, 498-510.
[Byeon 2015a] Byeon, Y.; Choi, G.H.; Lee, H.Y.; Back, K. Melatonin biosynthesis requires N-acetylserotonin methyltransferase activity of caffeic acid O-methyltransferase in rice (2015), J. Exp. Bot., 66, 6917-6925.
[Azam 2013] Azam, S.; Saroosh, A.; Zaman, N.; Raza, S. Role of N-acetylserotonin O-methyltransferase in bipolar disorders and its dynamics (2013), J. Mol. Liq., 182, 25-31.
[Park 2013] Park, S.; Byeon, Y.; Kim, Y.S.; Back, K. Kinetic analysis of purified recombinant rice N-acetylserotonin methyltransferase and peak melatonin production in etiolated rice shoots (2013), J. Pineal Res., 54, 139-144.
[Byeon 2014a] Byeon, Y.; Back, K. Melatonin synthesis in rice seedlings in vivo is enhanced at high temperatures and under dark conditions due to increased serotonin N-acetyltransferase and N-acetylserotonin methyltransferase activities (2014), J. Pineal Res., 56, 189-195.
[Byeon 2014b] Byeon, Y.; Lee, H.Y.; Lee, K.; Back, K. Caffeic acid O-methyltransferase is involved in the synthesis of melatonin by methylating N-acetylserotonin in Arabidopsis (2014), J. Pineal Res., 57, 219-227.
[Byeon 2015b] Byeon, Y.; Lee, H.J.; Lee, H.Y.; Back, K. Cloning and functional characterization of the Arabidopsis N-acetylserotonin O-methyltransferase responsible for melatonin synthesis (2015), J. Pineal Res., 60, 65-73.
[Wang 2015] Wang, L.; Zhang, T.; Li, J.; He, C.; He, H.; Zhang, J. Catalytic mechanism of human N-acetylserotonin methyltransferase: a theoretical investigation (2015), Mol. Phys., 113, 3438-3449.
[Byeon 2016a] Byeon, Y.; Back, K. Melatonin production in Escherichia coli by dual expression of serotonin N-acetyltransferase and caffeic acid O-methyltransferase (2016), Appl. Microbiol. Biotechnol., 100, 6683-6691 .
[BRENDA reference 756897] BRENDA reference 756897 
[Byeon 2016b] Byeon, Y.; Back, K. Low melatonin production by suppression of either serotonin N-acetyltransferase or N-acetylserotonin methyltransferase in rice causes seedling growth retardation with yield penalty, abiotic stress susceptibility, and enhanced coleoptile growth under anoxi (2016), J. Pineal Res., 60, 348-359 .
[Lee 2018] Lee, K.; Hwang, O.J.; Reiter, R.J.; Back, K. Flavonoids inhibit both rice and sheep serotonin N-acetyltransferases and reduce melatonin levels in plants (2018), J. Pineal Res., 65, e12512 .
[Coelho 2019] Coelho, L.A.; Andrade-Silva, J.; Motta-Teixeira, L.C.; Amaral, F.G.; Reiter, R.J.; Cipolla-Neto, J. The absence of pineal melatonin abolishes the daily rhythm of Tph1 (tryptophan hydroxylase 1), Asmt (acetylserotonin O-methyltransferase), and Aanat (aralkylamine N-acetyltransferase) mRNA expressions in rat testes (2019), Mol. Neurobiol., 56, 7800-7809 .
[Zhao 2021] Zhao, D.; Yao, Z.; Zhang, J.; Zhang, R.; Mou, Z.; Zhang, X.; Li, Z.; Feng, X.; Chen, S.; Reiter, R.J. Melatonin synthesis genes N-acetylserotonin methyltransferases evolved into caffeic acid O-methyltransferases and both assisted in plant terrestrialization (2021), J. Pineal Res., 71, e12737.